Pectin degradation in Escherichia coli O157:H7

Class: Glycan metabolism

Sub-pathway: 2-dehydro-3-deoxy-D-gluconate from pectin
Step 4 of 5: 4-deoxy-L-threo-5-hexosulose-uronate ketol-isomerase, gene kduI (Z4163), UniProt Q8X6I8, EC 5.3.1.17
  5-dehydro-4-deoxy-D-glucuronate = 3-deoxy-D-glycero-2,5-hexodiulosonate [RHEA:23896]
  Cofactors: Zn(2+)
